Lipoprotein biosynthesis (diacylglyceryl transfer) in Coxiella burnetii (strain Dugway 5J108-111)

Class: Protein modification

Member: Phosphatidylglycerol--prolipoprotein diacylglyceryl transferase, gene lgt (CBUD_0440), UniProt A9KF59, EC 2.5.1.145
  L-cysteinyl-[prolipoprotein] + a 1,2-diacyl-sn-glycero-3-phospho-(1'-sn-glycerol) = an S-1,2-diacyl-sn-glyceryl-L-cysteinyl-[prolipoprotein] + sn-glycerol 1-phosphate + H(+) [RHEA:56712]
  Location: Cell inner membrane; Multi-pass membrane protein
  Function: Catalyzes the transfer of the diacylglyceryl group from phosphatidylglycerol to the sulfhydryl group of the N-terminal cysteine of a prolipoprotein, the first step in the formation of mature lipoproteins.
  Evidence for the pathway: by sequence model
